Galactose metabolism in Xylella fastidiosa
Subsystem of Oliveira2022 - GSM Model of the Xylella fastidiosa’s_iMS508 (BioModels MODEL2205020002), a genome-scale metabolic model of Xylella fastidiosa. It holds 4 reactions and 3 genes.

1. N-Acetyl-D-galactosamine6-phosphate+H2O=>D-Galactosamine6-phosphate+Acetate (R05168__cytop), EC 3.5.1.25
   N-Acetyl-D-galactosamine 6-phosphate + H2O → D-Galactosamine 6-phosphate + Acetate  (cytoplasmic)
   Genes: B9J09_RS07500
   KEGG R05168

2. Galactan+H2O=>2D-Galactose (R01105__cytop), EC 3.2.1.23
   Galactan + H2O → 2 D-Galactose  (cytoplasmic)
   Genes: B9J09_RS10295
   KEGG R01105

3. Lactose+H2O=>D-Glucose+D-Galactose (R01100__cytop), EC 3.2.1.108, 3.2.1.23
   Lactose + H2O → D-Glucose + D-Galactose  (cytoplasmic)
   Genes: B9J09_RS10295
   KEGG R01100

4. UTP+D-Glucose1-phosphate<=>Diphosphate+UDP-glucose (R00289__cytop), EC 2.7.7.64, 2.7.7.9
   D-Glucose 1-phosphate + UTP ⇌ Diphosphate + UDP-glucose  (cytoplasmic)
   Genes: B9J09_RS02900
   KEGG R00289

Genes: B9J09_RS07500, B9J09_RS10295, B9J09_RS02900